Pathway figure: Mitotic removal of cohesin in humans: In humans, cohesins (pink) are removed from chromosome arms in prophase in a Plk1-dependent pathway
Paper: Road to the crossroads of life and death: Linking sister chromatid cohesion and separation to aneuploidy, apoptosis and cancer. Anil K. Panigrahi, et al. Crit Rev Oncol Hematol. ;72(3):181-193. PMC2783576, F2
Automatic matches of the figure's words to Homo sapiens gene names (unchecked): BUB1, APC, BUB3, PLK1, SMC3

Caption: Mitotic removal of cohesin in humans: In humans, cohesins (pink) are removed from chromosome arms in prophase in a Plk1-dependent pathway. The residual cohesins from the centromeric regions are removed and the sisters separate when Separase cleaves the cohesin component Rad21 (green in the inset cartoon). During metaphase-to-anaphase transition, APC/C-Cdc20 is activated, and ubiquitinates and degrades securin (red)—the inhibitory chaperone of Separase. The active Separase (green) thus released cleaves Rad21 to disentangle the cohesin handcuff (pink) to separate the sisters (blue).
